Regulon: spoVT regulon
Organism: Bacillus subtilis 168
Source: CoryneRegNet 7
Regulator gene: BSU_00560, transcriptional regulator of sporulation / germination

Targets (17):
Operon starting at BSU_23480
  - dacF (BSU_23480), D-alanyl-D-alanine carboxypeptidase (penicilin binding protein): experimental (DBTBS), PMID 8755877
Operon starting at BSU_33050
  - gerAA (BSU_33050), component of the GerA germination receptor: experimental (DBTBS), PMID 8755877
Operon starting at BSU_03700
  - gerKA (BSU_03700), spore germination receptor subunit: experimental (DBTBS), PMID 16707705
- gpr (BSU_25540), spore germination protease: experimental (DBTBS), PMID 8755877
Operon starting at BSU_15310
  - sigG (BSU_15330), RNA polymerase sporulation-specific sigma factor (sigma-G): experimental (DBTBS), PMID 8755877
- spoVT (BSU_00560), transcriptional regulator of sporulation / germination: experimental (DBTBS), PMID 8755877
- sspD (BSU_13470), small acid-soluble spore protein (alpha/beta-type SASP): experimental (DBTBS), PMID 8755877
Operon starting at BSU_27760
  - bofC (BSU_27750), bypass of forespore C, intercompartmental signaling factor: experimental (DBTBS), PMID 8755877
Operon starting at BSU_02070
  - csgA (BSU_02070), sporulation-specific SASP protein: experimental (DBTBS), PMID 9016963
Operon starting at BSU_35800
  - gerBA (BSU_35800), component of germinant receptor B: experimental (DBTBS), PMID 8755877
- gerD (BSU_01550), lipoprotein factor mediating clustering of germination proteins: experimental (DBTBS), PMID 8755877
Operon starting at BSU_03920
  - glcU (BSU_03920), glucose uptake protein: experimental (DBTBS), PMID 8755877
- spoIVB (BSU_24230), regulatory membrane-associated serine protease: experimental (DBTBS), PMID 8755877
Operon starting at BSU_23440
  - spoVAA (BSU_23440), stage V sporulation protein AA: experimental (DBTBS), PMID 8755877
- sspA (BSU_29570), small acid-soluble spore protein (alpha-type SASP): experimental (DBTBS), PMID 8755877
- sspB (BSU_09750), small acid-soluble spore protein (beta-type SASP): experimental (DBTBS), PMID 8755877
Operon starting at BSU_08630
  - sspE (BSU_08660), small acid-soluble spore protein (gamma-type SASP): experimental (DBTBS), PMID 8755877
